A mathematical model

Component membrane
  values: V = -90 millivolt, R = 8314 joule per kilomole kelvin, T = 310 kelvin, F = 96485 coulomb per mole, Cm = 0.001 microF, stim_start = 0.1 second, stim_end = 100000 second, stim_period = 1 second, stim_duration = 0.002 second, stim_amplitude = -25.5 microA per microF
  I_st = {stim_amplitude if time >= stim_start and time <= stim_end and time - stim_start - floor((time - stim_start) / stim_period) * stim_period <= stim_duration; otherwise 0}
  d(V)/dtime = (-1) / Cm * (i_Na + i_Ca_L + i_Ca_T + i_Kr + i_Ks + i_K_Na + i_K_ATP + i_to + i_K1 + i_Kp + i_NaCa + i_p_Ca + i_Na_b + i_Ca_b + i_NaK + i_ns_Ca + I_st)
  dVdt = (-1) / Cm * (i_Na + i_Ca_L + i_Ca_T + i_Kr + i_Ks + i_K_Na + i_K_ATP + i_to + i_K1 + i_Kp + i_NaCa + i_p_Ca + i_Na_b + i_Ca_b + i_NaK + i_ns_Ca + I_st)
Component fast_sodium_current
  values: g_Na = 16 milliS per microF
  E_Na = R * T / F * ln(Nao / Nai)
  i_Na = g_Na * m^3 * h * j * (V - E_Na)
Component fast_sodium_current_m_gate
  values: m = 0.0008, delta_m = 1e-05
  E0_m = V + 47.13
  alpha_m = {320 * E0_m / (1 - exp((-0.1) * E0_m)) if abs(E0_m) >= delta_m; otherwise 3200}
  beta_m = 80 * exp((-V) / 11)
  d(m)/dtime = alpha_m * (1 - m) - beta_m * m
Component fast_sodium_current_h_gate
  values: h = 0.993771
  alpha_h = {135 * exp((80 + V) / (-6.8)) if V < -40; otherwise 0}
  beta_h = {3560 * exp(0.079 * V) + 310000000 * exp(0.35 * V) if V < -40; otherwise 1000 / (0.13 * (1 + exp((V + 10.66) / (-11.1))))}
  d(h)/dtime = alpha_h * (1 - h) - beta_h * h
Component fast_sodium_current_j_gate
  values: j = 0.995727
  alpha_j = {1000 * (-(127140 * exp(0.2444 * V) + 3.474e-05 * exp((-0.04391) * V))) * (V + 37.78) / (1 + exp(0.311 * (V + 79.23))) if V < -40; otherwise 0}
  beta_j = {121.2 * exp((-0.01052) * V) / (1 + exp((-0.1378) * (V + 40.14))) if V < -40; otherwise 300 * exp((-2.535e-07) * V) / (1 + exp((-0.1) * (V + 32)))}
  d(j)/dtime = alpha_j * (1 - j) - beta_j * j
Component L_type_Ca_channel
  values: gamma_Nai = 0.75, gamma_Nao = 0.75, gamma_Ki = 0.75, gamma_Ko = 0.75, P_Ca = 0.00054 cm per second, P_Na = 6.75e-07 cm per second, P_K = 1.93e-07 cm per second, gamma_Cai = 1, gamma_Cao = 0.341
  I_CaCa = P_Ca * 2^2 * V * F^2 / (R * T) * (gamma_Cai * Cai * exp(2 * V * F / (R * T)) - gamma_Cao * Cao) / (exp(2 * V * F / (R * T)) - 1)
  I_CaNa = P_Na * 1^2 * V * F^2 / (R * T) * (gamma_Nai * Nai * exp(1 * V * F / (R * T)) - gamma_Nao * Nao) / (exp(1 * V * F / (R * T)) - 1)
  I_CaK = P_K * 1^2 * V * F^2 / (R * T) * (gamma_Ki * Ki * exp(1 * V * F / (R * T)) - gamma_Ko * Ko) / (exp(1 * V * F / (R * T)) - 1)
  i_CaCa = d * f * f_Ca * I_CaCa
  i_CaNa = d * f * f_Ca * I_CaNa
  i_CaK = d * f * f_Ca * I_CaK
  i_Ca_L = i_CaCa + i_CaK + i_CaNa
Component L_type_Ca_channel_d_gate
  values: d = 3.21062e-06
  E0_d = V + 10
  d_infinity = 1 / (1 + exp((-E0_d) / 6.24))
  tau_d = {0.001 / (0.035 * 6.24) if abs(E0_d) < 1e-05; otherwise 0.001 * d_infinity * (1 - exp((-E0_d) / 6.24)) / (0.035 * E0_d)}
  alpha_d = d_infinity / tau_d
  beta_d = (1 - d_infinity) / tau_d
  d(d)/dtime = alpha_d * (1 - d) - beta_d * d
Component L_type_Ca_channel_f_gate
  values: f = 0.999837
  f_infinity = 1 / (1 + exp((V + 32) / 8)) + 0.6 / (1 + exp((50 - V) / 20))
  tau_f = 0.001 / (0.0197 * exp(-(0.0337 * (V + 10))^2) + 0.02)
  alpha_f = f_infinity / tau_f
  beta_f = (1 - f_infinity) / tau_f
  d(f)/dtime = alpha_f * (1 - f) - beta_f * f
Component L_type_Ca_channel_f_Ca_gate
  values: Km_Ca = 0.0006 millimolar
  f_Ca = 1 / (1 + Cai / Km_Ca)
Component T_type_Ca_channel
  values: g_CaT = 0.05 milliS per microF
  i_Ca_T = g_CaT * b * b * g * (V - E_Ca)
Component T_type_Ca_channel_b_gate
  values: b = 0.000970231
  b_inf = 1 / (1 + exp((-(V + 14)) / 10.8))
  tau_b = 0.0037 + 0.0061 / (1 + exp((V + 25) / 4.5))
  d(b)/dtime = (b_inf - b) / tau_b
Component T_type_Ca_channel_g_gate
  values: g = 0.994305
  g_inf = 1 / (1 + exp((V + 60) / 5.6))
  tau_g = {(-0.000875) * V + 0.012 if V <= 0; otherwise 0.012}
  d(g)/dtime = (g_inf - g) / tau_g
Component rapid_delayed_rectifier_potassium_current
  values: ScaleFactorGkr = 1
  g_Kr = ScaleFactorGkr * 0.02614 * sqrt(Ko / 5.4)
  Rect = 1 / (1 + exp((V + 9) / 22.4))
  i_Kr = g_Kr * xr * Rect * (V - E_K)
Component rapid_delayed_rectifier_potassium_current_xr_gate
  values: xr = 0.000124042
  xr_infinity = 1 / (1 + exp((-(V + 21.5)) / 7.5))
  tau_xr = 0.001 / (0.00138 * (V + 14.2) / (1 - exp((-0.123) * (V + 14.2))) + 0.00061 * (V + 38.9) / (exp(0.145 * (V + 38.9)) - 1))
  d(xr)/dtime = (xr_infinity - xr) / tau_xr
Component slow_delayed_rectifier_potassium_current
  values: ScaleFactorGks = 1, PNaK = 0.01833
  E_Ks = R * T / F * ln((Ko + PNaK * Nao) / (Ki + PNaK * Nai))
  g_Ks = ScaleFactorGks * 0.433 * (1 + 0.6 / (1 + (3.8e-05 / Cai)^1.4))
  i_Ks = g_Ks * xs1 * xs2 * (V - E_Ks)
Component slow_delayed_rectifier_potassium_current_xs1_gate
  values: xs1 = 0.00445683
  xs1_infinity = 1 / (1 + exp((-(V - 1.5)) / 16.7))
  tau_xs1 = 0.001 / (7.19e-05 * (V + 30) / (1 - exp((-0.148) * (V + 30))) + 0.000131 * (V + 30) / (exp(0.0687 * (V + 30)) - 1))
  d(xs1)/dtime = (xs1_infinity - xs1) / tau_xs1
Component slow_delayed_rectifier_potassium_current_xs2_gate
  values: xs2 = 0.00445683
  xs2_infinity = 1 / (1 + exp((-(V - 1.5)) / 16.7))
  tau_xs2 = 4 * 0.001 / (7.19e-05 * (V + 30) / (1 - exp((-0.148) * (V + 30))) + 0.000131 * (V + 30) / (exp(0.0687 * (V + 30)) - 1))
  d(xs2)/dtime = (xs2_infinity - xs2) / tau_xs2
Component time_independent_potassium_current
  g_K1 = 0.75 * sqrt(Ko / 5.4)
  E_K = R * T / F * ln(Ko / Ki)
  i_K1 = g_K1 * K1_infinity * (V - E_K)
Component time_independent_potassium_current_K1_gate
  alpha_K1 = 1020 / (1 + exp(0.2385 * (V - E_K - 59.215)))
  beta_K1 = 1000 * (0.49124 * exp(0.08032 * (V - E_K + 5.476)) + exp(0.06175 * (V - E_K - 594.31))) / (1 + exp((-0.5143) * (V - E_K + 4.753)))
  K1_infinity = alpha_K1 / (alpha_K1 + beta_K1)
Component plateau_potassium_current
  values: g_Kp = 0.00552 milliS per microF
  Kp = 1 / (1 + exp((7.488 - V) / 5.98))
  i_Kp = g_Kp * Kp * (V - E_K)
Component sodium_activated_potassium_current
  values: nKNa = 2.8, kdKNa = 66 millimolar
  g_K_Na = 0 * 0.12848
  pona = 0.85 / (1 + (kdKNa / Nai)^nKNa)
  pov = 0.8 - 0.65 / (1 + exp((V + 125) / 15))
  i_K_Na = g_K_Na * pona * pov * (V - E_K)
Component ATP_sensitive_potassium_current
  values: i_K_ATP_on = 1, nATP = 0.24, nicholsarea = 5e-05, ATPi = 3 millimolar, hATP = 2, kATP = 0.00025 millimolar
  g_K_ATP = i_K_ATP_on * 0.000193 / nicholsarea
  pATP = 1 / (1 + (ATPi / kATP)^hATP)
  GKbaraATP = g_K_ATP * pATP * (Ko / 4)^nATP
  i_K_ATP = GKbaraATP * (V - E_K)
Component transient_outward_current
  values: ScaleFactorIto = 0
  g_to = ScaleFactorIto * 0.5
  rvdv = exp(V / 100)
  i_to = g_to * zdv^3 * ydv * rvdv * (V - E_K)
Component transient_outward_current_zdv_gate
  values: zdv = 0.5
  alpha_zdv = 10000 * exp((V - 40) / 25) / (1 + exp((V - 40) / 25))
  beta_zdv = 10000 * exp((-(V + 90)) / 25) / (1 + exp((-(V + 90)) / 25))
  tau_zdv = 1 / (alpha_zdv + beta_zdv)
  zdv_ss = alpha_zdv / (alpha_zdv + beta_zdv)
  d(zdv)/dtime = (zdv_ss - zdv) / tau_zdv
Component transient_outward_current_ydv_gate
  values: ydv = 0.5
  alpha_ydv = 15 / (1 + exp((V + 60) / 5))
  beta_ydv = 100 * exp((V + 25) / 5) / (1 + exp((V + 25) / 5))
  tau_ydv = 1 / (alpha_ydv + beta_ydv)
  ydv_ss = alpha_ydv / (alpha_ydv + beta_ydv)
  d(ydv)/dtime = (ydv_ss - ydv) / tau_ydv
Component sarcolemmal_calcium_pump
  values: K_mpCa = 0.0005 millimolar, I_pCa = 1.15 microA per microF
  i_p_Ca = I_pCa * Cai / (K_mpCa + Cai)
Component sodium_background_current
  values: g_Nab = 0.004 milliS per microF
  i_Na_b = g_Nab * (V - E_Na)
Component calcium_background_current
  values: g_Cab = 0.003016 milliS per microF
  E_Ca = R * T / (2 * F) * ln(Cao / Cai)
  i_Ca_b = g_Cab * (V - E_Ca)
Component sodium_potassium_pump
  values: I_NaK = 2.25 microA per microF, K_mNai = 10 millimolar, K_mKo = 1.5 millimolar
  sigma = 1 / 7 * (exp(Nao / 67.3) - 1)
  f_NaK = 1 / (1 + 0.1245 * exp((-0.1) * V * F / (R * T)) + 0.0365 * sigma * exp((-V) * F / (R * T)))
  i_NaK = I_NaK * f_NaK * 1 / (1 + (K_mNai / Nai)^2) * Ko / (Ko + K_mKo)
Component non_specific_calcium_activated_current
  values: K_m_ns_Ca = 0.0012 millimolar
  P_ns_Ca = 0 * 1.75e-07
  I_ns_Na = P_ns_Ca * 1^2 * V * F^2 / (R * T) * (gamma_Nai * Nai * exp(1 * V * F / (R * T)) - gamma_Nao * Nao) / (exp(1 * V * F / (R * T)) - 1)
  I_ns_K = P_ns_Ca * 1^2 * V * F^2 / (R * T) * (gamma_Ki * Ki * exp(1 * V * F / (R * T)) - gamma_Ko * Ko) / (exp(1 * V * F / (R * T)) - 1)
  i_ns_Na = I_ns_Na * 1 / (1 + (K_m_ns_Ca / Cai)^3)
  i_ns_K = I_ns_K * 1 / (1 + (K_m_ns_Ca / Cai)^3)
  i_ns_Ca = i_ns_Na + i_ns_K
Component Na_Ca_exchanger
  values: c1 = 0.00025 microA per microF, c2 = 0.0001 millimolar, gamma = 0.15
  i_NaCa = c1 * exp((gamma - 1) * V * F / (R * T)) * (exp(V * F / (R * T)) * Nai^3 * Cao - Nao^3 * Cai) / (1 + c2 * exp((gamma - 1) * V * F / (R * T)) * (exp(V * F / (R * T)) * Nai^3 * Cao + Nao^3 * Cai))
Component calcium_dynamics
  values: G_rel_max = 60000 per second, G_rel_overload = 4000 per second, tau_tr = 0.18 second, K_mrel = 0.0008 millimolar, delta_Ca_ith = 0.00018 millimolar, CSQN_max = 10 millimolar, K_mCSQN = 0.8 millimolar, K_mup = 0.00092 millimolar, I_up = 8.75 millimolar per second, Ca_NSR_max = 15 millimolar, Cai = 6e-05 millimolar, Cao = 1.8 millimolar, Ca_JSR = 1.8 millimolar, Ca_NSR = 1.8 millimolar, K_mTn = 0.0005 millimolar, K_mCMDN = 0.00238 millimolar, Tn_max = 0.07 millimolar, CMDN_max = 0.05 millimolar, APtrack = 0, APtrack2 = 0, APtrack3 = 0, Cainfluxtrack = 0, OVRLDtrack = 0, OVRLDtrack2 = 0, OVRLDtrack3 = 0, CSQNthresh = 0.7 millimolar, Logicthresh = 0.98
  V_JSR = 0.0048 / 0.68 * V_myo
  V_NSR = 0.0552 / 0.68 * V_myo
  d(APtrack)/dtime = {100000 * (1 - APtrack) - 500 * APtrack if dVdt > 150000; otherwise (-500) * APtrack}
  d(APtrack2)/dtime = {100000 * (1 - APtrack2) - 500 * APtrack2 if APtrack < 0.2 and APtrack > 0.18; otherwise (-500) * APtrack2}
  d(APtrack3)/dtime = {100000 * (1 - APtrack3) - 500 * APtrack3 if APtrack < 0.2 and APtrack > 0.18; otherwise (-10) * APtrack3}
  d(Cainfluxtrack)/dtime = {(-A_cap) * (i_CaCa + i_Ca_T - i_NaCa + i_p_Ca + i_Ca_b) / (2 * V_myo * F) if APtrack > 0.2; 0 if APtrack2 > 0.01 and APtrack <= 0.2; otherwise (-500) * Cainfluxtrack}
  d(OVRLDtrack)/dtime = {50000 * (1 - OVRLDtrack) if 1 / (1 + K_mCSQN / Ca_JSR) > CSQNthresh and OVRLDtrack3 < 0.37 and APtrack3 < 0.37; otherwise (-500) * OVRLDtrack}
  d(OVRLDtrack2)/dtime = {50000 * (1 - OVRLDtrack2) if OVRLDtrack > Logicthresh and OVRLDtrack2 < Logicthresh; otherwise (-500) * OVRLDtrack2}
  d(OVRLDtrack3)/dtime = {50000 * (1 - OVRLDtrack3) if OVRLDtrack > Logicthresh and OVRLDtrack3 < Logicthresh; otherwise (-10) * OVRLDtrack3}
  G_rel = {G_rel_max * (Cainfluxtrack - delta_Ca_ith) / (K_mrel + Cainfluxtrack - delta_Ca_ith) * (1 - APtrack2) * APtrack2 if Cainfluxtrack > delta_Ca_ith; G_rel_overload * (1 - OVRLDtrack2) * OVRLDtrack2 if Cainfluxtrack <= delta_Ca_ith and OVRLDtrack2 > 0; otherwise 0}
  i_rel = G_rel * (Ca_JSR - Cai)
  i_up = I_up * Cai / (Cai + K_mup)
  K_leak = I_up / Ca_NSR_max
  i_leak = K_leak * Ca_NSR
  i_tr = (Ca_NSR - Ca_JSR) / tau_tr
  d(Ca_JSR)/dtime = 1 / (1 + CSQN_max * K_mCSQN / (K_mCSQN + Ca_JSR)^2) * (i_tr - i_rel)
  d(Ca_NSR)/dtime = (-i_tr) * V_JSR / V_NSR - i_leak + i_up
  d(Cai)/dtime = 1 / (1 + CMDN_max * K_mCMDN / (K_mCMDN + Cai)^2 + Tn_max * K_mTn / (K_mTn + Cai)^2) * ((-A_cap) * (i_CaCa + i_Ca_T - 2 * i_NaCa + i_p_Ca + i_Ca_b) / (2 * V_myo * F) + i_rel * V_JSR / V_myo + (i_leak - i_up) * V_NSR / V_myo)
Component ionic_concentrations
  values: Nai = 9 millimolar, Nao = 132 millimolar, Ki = 141.2 millimolar, Ko = 4.5 millimolar, A_cap = 1.434e-07 mm2, preplength = 0.001 mm, radius = 0.00011 mm
  volume = pi * preplength * radius^2
  V_myo = 0.68 * volume
  d(Nai)/dtime = (-(i_Na + i_CaNa + i_Na_b + i_ns_Na + i_NaCa * 3 + i_NaK * 3)) * A_cap / (V_myo * F)
  d(Ki)/dtime = (-(i_CaK + i_Kr + i_Ks + i_K1 + i_Kp + i_K_Na + i_K_ATP + i_to + i_ns_K + (-i_NaK) * 2)) * A_cap / (V_myo * F)

This is Updated Luo-Rudy Mammalian Ventricular Model II (CellML model, repository Chaste/Old-Chaste-svn-mirror).

Publication: PMID 7788872, PMID 9349389, PMID 10318671, PMID 10777735

This model has been curated and validated by Penny Noble of Oxford University and is known to run in PCEnv and COR.
A subsequent pair of papers by Ching-hsing Luo and Yoram Rudy (1994a; 1994b) further developed the Luo-Rudy I model by addressing some of the issues which were not investigated in their original model. In particular, the LR-II model incorporates a more thorough description of the processes which regulate intracellular calcium ion concentration and the movement of calcium ions through the cell and to and from the sarcoplasmic reticulum (see below).
The complete original paper reference is cited below:
A Dynamic Model of the Cardiac Ventricular Action Potential - Simulations of Ionic Currents and Concentration Changes, Ching-hsing Luo and Yoram Rudy, 1994, Circulation Research , 74, 1071-1097.
Since the model was published in 1994, it has been updated several times, incorporating new experimental data taken from papers written by other authors. These modifications have been considered in the model presented here. To illustrate how the Luo-Rudy II dynamic model has been developed, see the sequence of diagrams (, , and ) below. The 1997 Shaw and Rudy model diagram is identical to the 1999 Viswanathan model diagram since the only difference between the two models is that the Viswanathan model introduces a second activation gate (Xs2) into the formulation of IKs. In addition, the development of the Luo-Rudy II model has been documented by Case Western Reserve University (To view this website, follow this link: http://www.cwru.edu/med/CBRTC/LRdOnline/development.htm
All the original paper references are cited below:
Two Components of the Delayed Rectifier K+ Current in Ventricular Myocytes of the Guinea Pig Type, Jinglin Zeng, Kenneth R. Laurita, David S. Rosenbaum and Yoram Rudy, 1995, Circulation Research , 77, 140-152. (The full text version of the article is available for Journal Members on the Circulation Research website.) PubMed ID: 7788872
Electrophysiological effects of acute myocardial ischemia: a theoretical study of altered cell excitability and action potential duration, Robin M. Shaw and Yoram Rudy, 1997, Cardiovascular Research , 35, 256-272. Full text and PDF versions of the article are available to subscribers on the Science Direct website. PubMed ID: 9349389
Effects of IKr and IKs Heterogeneity on Action Potential Duration and Its Rate Dependence: A Simulation Study, Prakash C. Viswanathan, BE; Robin M. Shaw, PhD; and Yoram Rudy, PhD, 1999, Circulation , 99, 2466-2474. (Full text and PDF versions of the article are available for Journal Members on the Circulation website.) PubMed ID: 10318671
Action Potential and Contractility in [Na+]i Overloaded Cardiac Myocytes, Gregory M. Faber and Yoram Rudy, 2000, Biophysical Journal , 78, 2392-2404. (Full text and PDF versions of the article are available for Journal Members on the Biophysical Journal website.) PubMed ID: 10777735